Candidate Homo sapiens genes, from OCR of the figure and alias matching: MSC, WNT3A, RHOA, CA1

Caption: The mechanism underlying the effects of Bmi1 on MSC transplantation-induced ischemic brain injury repair. In vitro experiments used Wnt3a and PTC209 to treat MSCs to explore the roles and regulatory mechanisms of the Bmi1 and Wnt3a-Rhoa signaling pathways in the neural differentiation of MSCs. In vivo experiments were conducted to investigate the role of the Bmi1 and Wnt3a-RhoA signaling pathway in brain injury repair in MCAO rats and its mechanism. Different MSCs were transplanted into rat brain tissues after in vitro labeling, after which, the ischemic brain injury in each group was compared and the recovery of neurological function was assessed. Bmi1, B lymphoma Mo-MLV insertion region 1 homolog; H&E, hematoxylin and eosin; IF, immunofluorescence; MSCs, mesenchymal stem cells; NSS, Neurological Severity Score; WB, western blotting
Paper: Bmi1 regulates neural differentiation of mesenchymal stem cells through the Wnt3a-RhoA signaling pathway to repair ischemic brain injury in rats. Kunling Chen, et al. Int J Mol Med. 2025 Oct;56(4). PMC12339166, F9
Pathway figure: Mechanism underlying the effects of Bmi1 on MSC transplantation-induced ischemic brain injury repair
